Organism: Homo sapiens

Subunits:
N-alpha-acetyltransferase 15, NatA auxiliary subunit (NAA15, UniProt Q9BXJ9). Auxillary subunit of the N-terminal acetyltransferase A (NatA) complex which displays alpha (N-terminal) acetyltransferase activity. The NAT activity may be important for vascular, hematopoietic and neuronal growth and development. Required to control retinal neovascularization in adult ocular endothelial cells. In complex with XRCC6 and XRCC5 (Ku80), up-regulates transcription from the osteocalcin promoter.
E3 ubiquitin-protein ligase TRIM23 (TRIM23, UniProt P36406), EC 6.3.2.-. Acts as an E3 ubiquitin-protein ligase. In the presence of the human cytomegalovirus (HCMV) protein UL144, participates in 'Lys-63'-linked auto-ubiquitination of TRAF6 resulting in the virally controlled activation of NF-kappa-B at early time of infection. The C-terminus can act as an allosteric activator of the cholera toxin catalytic subunit.

Enzyme or complex: ARD1-NATH complex